Target: ENOSF1
Organism: Homo sapiens
Identifier: Q7L5Y1
Protein name: Mitochondrial enolase superfamily member 1

Regulation collected from pathway and interaction resources:
Small molecules without a cited paper, each acts on ENOSF1: 126941, 3385 [CancerDrugsDB]

Intercellular roles and location: intracellular